MNXR181323: alcohol dehydrogenase [NAD(P)+]

Reaction: (Z)-but-2-enol (MNXM1106171) + H(+) (MNXM1) + NADPH (MNXM738702) = NADP(+) (MNXM5) + butan-2-ol (MNXM731152)
Mass and charge balanced.
Compounds:
- (Z)-but-2-enol (MNXM1106171; metacycM:CPD-13230), C4H8O, charge 0, SMILES C/C=C\CO
- H(+) (MNXM1; mnx:PROTON), H, charge 1, SMILES [H+]
- NADPH (MNXM738702; chebi:57783), C21H26N7O17P3, charge -4, SMILES NC(=O)C1=CN([C@@H]2O[C@H](COP(=O)([O-])OP(=O)([O-])OC[C@H]3O[C@@H](N4C=NC5=C4N=CN=C5N)[C@H](OP(=O)([O-])[O-])[C@@H]3O)[C@@H](O)[C@H]2O)C=CC1
- NADP(+) (MNXM5; chebi:58349), C21H25N7O17P3, charge -3, SMILES NC(=O)C1=CC=C[N+]([C@@H]2O[C@H](COP(=O)([O-])OP(=O)([O-])OC[C@H]3O[C@@H](N4C=NC5=C4N=CN=C5N)[C@H](OP(=O)([O-])[O-])[C@@H]3O)[C@@H](O)[C@H]2O)=C1
- butan-2-ol (MNXM731152; chebi:35687), C4H10O, charge 0, SMILES CCC(C)O
EC numbers: 1.1.1.71 (alcohol dehydrogenase [NAD(P)(+)])

The same reaction in each source database:
- ModelSEED rxn35988 (alcohol dehydrogenase [NAD(P)+]; ALCOHOL-DEHYDROGENASE-NADP+-RXN.c.metaexp.CPD-13230_CPD-326_NADP_NADPH; alcohol dehydrogenase [NAD(P)]; alcohol:NAD(P)+ oxidoreductase; aldehyde reductase (NADPH/NADH); retinal reductase): NADP + 1-methyl-1-propanol = NADPH + H+ + (Z)-2-buten-1-ol
